Reaction: Alcohols + H2O = RH + H2O2
Not balanced or not checked.
Compounds:
- Alcohols (MNXM491162; seedM:cpd22318), HO*, charge 0, SMILES [*]O[H]
- H2O (WATER; mnx:WATER), H2O, charge 0, SMILES [H]O[H]
- RH (MNXM681118; seedM:cpd28035), *, charge 0, SMILES [*]
- H2O2 (MNXM732620; chebi:16240), H2O2, charge 0, SMILES [H]OO[H]

The same reaction in each source database:
- ModelSEED: H2O2 + RH = H2O + Alcohols

Names: unspecific peroxygenase; Agrocybe aegerita peroxidase; RXN-11814.c; aromatic peroxygenase; haloperoxidase-peroxygenase; mushroom peroxygenase; substrate:hydrogen peroxide oxidoreductase (RH-hydroxylating or -epoxidising)
EC numbers: 1.11.2.1 (unspecific peroxygenase)
Source identifiers: ModelSEED rxn22165
MetaNetX MNXR176178
